MNXR148889: N-acetyllactosaminide beta-1,3-N-acetylglucosaminyltransferase

Reaction: UDP (MNXM1102130) + nLc5Cer (MNXM735537) = Paragloboside (MNXM729633) + UDP-N-acetyl-D-glucosamine (MNXM736712)
Not balanced or not checked.
Compounds:
- UDP (MNXM1102130; keggG:G10619)
- nLc5Cer (MNXM735537; keggG:G00066)
- Paragloboside (MNXM729633; keggG:G00050)
- UDP-N-acetyl-D-glucosamine (MNXM736712; keggG:G10610)
EC numbers: 2.4.1.149 (N-acetyllactosaminide beta-1,3-N-acetylglucosaminyltransferase)

The same reaction in each source database:
- KEGG R05975: UDP-N-acetyl-D-glucosamine + Paragloboside <=> UDP + nLc5Cer
